EC 2.3.1.224: acetyl-CoA-benzylalcohol acetyltransferase (BRENDA)
Reaction: acetyl-CoA + benzyl alcohol = CoA + Benzyl acetate
Class: Transferases > Acyltransferases > Transferring groups other than aminoacyl groups
Synonyms: 5MaT2, acetyl-CoA:benzylalcohol acetyltransferase, anthocyanin malonyltransferase, BEAT, BEAT-1, BEAT-2, BEAT-3, benzylalcohol acetyltransferase, malonyl-CoA:anthocyanin 5-glucoside 4'''-O-malonyltransferase
MetaCyc pathways: epoxypseudoisoeugenol-2-methylbutanoate biosynthesis; eugenol and isoeugenol biosynthesis; phenylethyl acetate biosynthesis; salvianin biosynthesis; traumatin and (Z)-3-hexen-1-yl acetate biosynthesis; volatile benzenoid biosynthesis I (ester formation)
KEGG pathways: Anthocyanin biosynthesis; Biosynthesis of secondary metabolites
BRENDA pathways: phenylpropanoid biosynthesis

Protein in Salvia splendens: Q6TXD2 [Suzuki 2004]
Natural substrates and products in Salvia splendens: malonyl-CoA + cyanidin 3-O-(6''-O-4-coumarylglucoside)-5-O-(6'''-O-malonylglucoside) -> CoA + ? [Suzuki 2004]; malonyl-CoA + monodemalonylsalvianin -> CoA + salvianin [Suzuki 2004]
Metals and ions in Salvia splendens: not influenced by Ca2+, Co2+, Mg2+, Mn2+, Ni2+, and Sn2+ [Suzuki 2004]
Inhibitors (-) in Salvia splendens: acetyl-CoA (32% residual activity at 0.1 mM) [Suzuki 2004]; bisdemalonylsalvianin (31% residual activity at 0.05 mM) [Suzuki 2004]; caffeic acid (38% residual activity at 1 mM) [Suzuki 2004]; Cd2+ (complete inhibition at 0.1 mM) [Suzuki 2004]; CoA-SH (complete inhibition at 0.1 mM) [Suzuki 2004]; Cu2+ (complete inhibition at 0.1 mM) [Suzuki 2004]; diethyldicarbonate (69% residual activity at 0.1 mM) [Suzuki 2004]; Fe2+ (complete inhibition at 0.1 mM) [Suzuki 2004]; Hg+ (complete inhibition at 0.1 mM) [Suzuki 2004]; N-ethylmaleimide (complete inhibition at 5 mM) [Suzuki 2004]; Zn2+ (complete inhibition at 0.1 mM) [Suzuki 2004]
KM in Salvia splendens: 0.0046 mM for malonyl-CoA (recombinant enzyme, at pH 7.0 and 30°C) [Suzuki 2004]; 0.0069 mM for malonyl-CoA (native enzyme, at pH 7.0 and 30°C) [Suzuki 2004]; 0.0513 mM for monodemalonylsalvianin (native enzyme, at pH 7.0 and 30°C) [Suzuki 2004]; 0.0563 mM for monodemalonylsalvianin (recombinant enzyme, at pH 7.0 and 30°C) [Suzuki 2004]
kcat in Salvia splendens: 0.55 s-1 for malonyl-CoA (native enzyme, at pH 7.0 and 30°C) [Suzuki 2004]; 0.55 s-1 for monodemalonylsalvianin (native enzyme, at pH 7.0 and 30°C) [Suzuki 2004]; 0.76 s-1 for malonyl-CoA (recombinant enzyme, at pH 7.0 and 30°C) [Suzuki 2004]; 0.76 s-1 for monodemalonylsalvianin (recombinant enzyme, at pH 7.0 and 30°C) [Suzuki 2004]
kcat/KM in Salvia splendens: 10.7 mM-1 s-1 for monodemalonylsalvianin (native enzyme, at pH 7.0 and 30°C) [Suzuki 2004]; 13.5 mM-1 s-1 for monodemalonylsalvianin (recombinant enzyme, at pH 7.0 and 30°C) [Suzuki 2004]; 79.7 mM-1 s-1 for malonyl-CoA (native enzyme, at pH 7.0 and 30°C) [Suzuki 2004]; 165 mM-1 s-1 for malonyl-CoA (recombinant enzyme, at pH 7.0 and 30°C) [Suzuki 2004]
Specific activity in Salvia splendens: 0.0000047 µmol/min/mg (crude extract, at pH 7.0 and 30°C) [Suzuki 2004]; 0.0024 µmol/min/mg (after 510fold purification, at pH 7.0 and 30°C) [Suzuki 2004]
Source tissue in Salvia splendens: flower (highest expression) [Suzuki 2004]; root [Suzuki 2004]
Subunits in Salvia splendens: monomer (1 * 46000, SDS-PAGE) [Suzuki 2004]
Molecular weight in Salvia splendens: 46000 Da (gel filtration) [Suzuki 2004]
Cloning in Salvia splendens: expressed in Escherichia coli JM109 cells [Suzuki 2004]
Purification in Salvia splendens: ammonium sulfate fractionation, DEAE-Sepharose column chromatography, phenyl Sepharose column chromatography, Mono Q column chromatography, and Superdex 200 gel filtration [Suzuki 2004]
Names used in Salvia splendens: 5MaT2 [Suzuki 2004]; anthocyanin malonyltransferase [Suzuki 2004]; malonyl-CoA:anthocyanin 5-glucoside 4'''-O-malonyltransferase [Suzuki 2004]

Protein in Clarkia breweri: BEAT (O64988) [Dudareva 1998]; studied in [Nam 1999]
Reaction and mechanism in Clarkia breweri: acetyl-CoA + benzyl alcohol = CoA + benzyl acetate ((1)) [Dudareva 1998]; acetyl-CoA + cinnamyl alcohol = CoA + cinnamyl acetate ((2)) [Dudareva 1998]
Natural substrates and products in Clarkia breweri: acetyl-CoA + benzyl alcohol -> CoA + benzyl acetate [Dudareva 1998]; acetyl-CoA + cinnamyl alcohol -> CoA + cinnamyl acetate [Dudareva 1998]; acetyl-CoA + benzyl alcohol -> CoA + benzyl acetate (100% activity) [Nam 1999]
Substrates and products in Clarkia breweri: acetyl-CoA + 2-(naphthalen-2-yl)ethanol -> CoA + 2-(naphthalen-2-yl)ethyl acetate (at 9% of the activity compared to benzyl alcohol, plant purified enzyme, at 28% of the activity compared to benzyl alcohol (Escherichia coli-expressed enzyme)) [Dudareva 1998]; acetyl-CoA + 2-phenylethanol -> CoA + 2-phenylethylacetate (at 33% of the activity compared to benzyl alcohol, plant purified enzyme, at 57% of the activity compared to benzyl alcohol (Escherichia coli-expressed enzyme)) [Dudareva 1998]; acetyl-CoA + cinnamyl alcohol -> CoA + cinnamyl acetate (at 88% of the activity compared to benzyl alcohol (plant purified enzyme), at 97% of the activity compared to benzyl alcohol (Escherichia coli-expressed enzyme)) [Dudareva 1998]; no activity with: 2-hydroxybenzylalcohol, 3-hydroxybenzylalcohol, 4-hydroxybenzylalcohol and linalool [Dudareva 1998]; acetyl-CoA + 2-phenylethanol -> CoA + 2-phenylethyl acetate (28% activity compared to benzyl alcohol with isoform BEAT-1, 40% activity compared to benzyl alcohol with isoform BEAT-2) [Nam 1999]; acetyl-CoA + 3-cis-hexene-1-ol -> CoA + (3Z)-hex-3-en-1-yl acetate (102% activity compared to benzyl alcohol with isoform BEAT-1, 102% activity compared to benzyl alcohol with isoform BEAT-2) [Nam 1999]; acetyl-CoA + cinnamyl alcohol -> CoA + cinnamyl acetate (97% activity compared to benzyl alcohol with isoform BEAT-1, 122% activity compared to benzyl alcohol with isoform BEAT-2) [Nam 1999]; acetyl-CoA + heptanol -> CoA + heptyl acetate (143% activity compared to benzyl alcohol with isoform BEAT-1, 150% activity compared to benzyl alcohol with isoform BEAT-2) [Nam 1999]; acetyl-CoA + naphthalene ethanol -> ? (57% activity compared to benzyl alcohol with isoform BEAT-1, 50% activity compared to benzyl alcohol with isoform BEAT-2) [Nam 1999]
KM in Clarkia breweri: 0.024 mM for acetyl-CoA (in 250 mM Tris-HCl pH 7.5, 25 mM MgCl2, 25 mM KC1, 10 mM 2-mercaptoethanol, at 30°C) [Nam 1999]; 0.12 mM for benzyl alcohol (isoform BEAT-2, in 250 mM Tris-HCl pH 7.5, 25 mM MgCl2, 25 mM KC1, 10 mM 2-mercaptoethanol, at 30°C) [Nam 1999]; 0.24 mM for benzyl alcohol (isoform BEAT-1, in 250 mM Tris-HCl pH 7.5, 25 mM MgCl2, 25 mM KC1, 10 mM 2-mercaptoethanol, at 30°C) [Nam 1999]
Function in Clarkia breweri: physiological function (the enzyme is important for floral scent production) [Dudareva 1998]
Expression in Clarkia breweri: down-regulated (three days after anthesis, mRNA levels steeply declines) [Dudareva 1998]; up-regulated (the levels of BEAT mRNA in the petals increases as the bud matures, and peaks at anthesis) [Dudareva 1998]
Source tissue in Clarkia breweri: no BEAT mRNA is detected in leaves [Dudareva 1998]; petal (petal contain the majority of BEAT transcripts) [Dudareva 1998]; flower [Nam 1999]; petal [Nam 1999]
Subunits in Clarkia breweri: 1 * 58000, SDS-PAGE [Dudareva 1998]; x * 48200, calculated from sequence [Dudareva 1998]
Molecular weight in Clarkia breweri: 48200 Da (x * 48200, calculated from sequence) [Dudareva 1998]; 58000 Da (1 * 58000, SDS-PAGE) [Dudareva 1998]
Cloning in Clarkia breweri: expression in Escherichia coli [Dudareva 1998]; expressed in Escherichia coli BL21 cells [Nam 1999]
Purification in Clarkia breweri: DEAE column chromatography, hydroxyapatite column chromatography, and Mono Q column chromatography [Nam 1999]
Names used in Clarkia breweri: BEAT [Dudareva 1998]; acetyl-CoA:benzylalcohol acetyltransferase [Nam 1999]; BEAT-1 (isoform) [Nam 1999]; BEAT-2 (isoform) [Nam 1999]; benzylalcohol acetyltransferase [Nam 1999]

Protein in Clarkia concinna: studied in [Nam 1999]
Natural substrates and products in Clarkia concinna: acetyl-CoA + benzyl alcohol -> CoA + benzyl acetate (100% activity) [Nam 1999]
Substrates and products in Clarkia concinna: acetyl-CoA + 2-(naphthalen-1-yl)ethanol -> CoA + 2-(naphthalen-1-yl)ethyl acetate (139% activity compared to benzyl alcohol with isoform BEAT-1, 93% activity compared to benzyl alcohol with isoform BEAT-2, 217% activity compared to benzyl alcohol with isoform BEAT-3) [Nam 1999]; acetyl-CoA + 2-phenylethanol -> CoA + 2-phenylethyl acetate (11% activity compared to benzyl alcohol with isoform BEAT-1, 21% activity compared to benzyl alcohol with isoform BEAT-2, 131% activity compared to benzyl alcohol with isoform BEAT-3) [Nam 1999]; acetyl-CoA + 3-cis-hexene-1-ol -> CoA + (3Z)-hex-3-en-1-yl acetate (70% activity compared to benzyl alcohol with isoform BEAT-1, 128% activity compared to benzyl alcohol with isoform BEAT-2, 66% activity compared to benzyl alcohol with isoform BEAT-3) [Nam 1999]; acetyl-CoA + cinnamyl alcohol -> CoA + cinnamyl acetate (147% activity compared to benzyl alcohol with isoform BEAT-1, 162% activity compared to benzyl alcohol with isoform BEAT-2, 838% activity compared to benzyl alcohol with isoform BEAT-3) [Nam 1999]; acetyl-CoA + heptanol -> CoA + heptyl acetate (498% activity compared to benzyl alcohol with isoform BEAT-1, 528% activity compared to benzyl alcohol with isoform BEAT-2, 502% activity compared to benzyl alcohol with isoform BEAT-3) [Nam 1999]
KM in Clarkia concinna: 0.12 mM for benzyl alcohol (isoform BEAT-1, in 250 mM Tris-HCl pH 7.5, 25 mM MgCl2, 25 mM KC1, 10 mM 2-mercaptoethanol, at 30°C) [Nam 1999]; 0.34 mM for benzyl alcohol (isoform BEAT-2, in 250 mM Tris-HCl pH 7.5, 25 mM MgCl2, 25 mM KC1, 10 mM 2-mercaptoethanol, at 30°C) [Nam 1999]
Source tissue in Clarkia concinna: flower [Nam 1999]; petal [Nam 1999]
Cloning in Clarkia concinna: expressed in Escherichia coli BL21 cells [Nam 1999]
Purification in Clarkia concinna: DEAE column chromatography, hydroxyapatite column chromatography, and Mono Q column chromatography [Nam 1999]
Names used in Clarkia concinna: acetyl-CoA:benzylalcohol acetyltransferase [Nam 1999]; BEAT-1 (isoform) [Nam 1999]; BEAT-2 (isoform) [Nam 1999]; BEAT-3 (isoform) [Nam 1999]; benzylalcohol acetyltransferase [Nam 1999]

References:
[Suzuki 2004] Suzuki, H.; Sawada, S.; Watanabe, K.; Nagae, S.; Yamaguchi, M.A.; Nakayama, T.; Nishino, T. Identification and characterization of a novel anthocyanin malonyltransferase from scarlet sage (Salvia splendens) flowers: an enzyme that is phylogenetically separated from other anthocyanin acyltransferases (2004), Plant J., 38, 994-1003.
[Dudareva 1998] Dudareva, N.; D'Auria, J.C.; Nam, K.H.; Raguso, R.A.; Pichersky, E. Acetyl-CoA:benzylalcohol acetyltransferase - an enzyme involved in floral scent production in Clarkia breweri (1998), Plant J., 14, 297-304.
[Nam 1999] Nam, K.H.; Dudareva, N.; Pichersky, E. Characterization of benzylalcohol acetyltransferases in scented and non-scented Clarkia species (1999), Plant Cell Physiol., 40, 916-923.